Organism: Aspergillus flavus (strain ATCC 200026 / FGSC A1120 / IAM 13836 / NRRL 3357 / JCM 12722 / SRRC 167)

Member: Nonribosomal peptide synthetase dtpA, gene dtpA, UniProt B8NR69, EC 6.3.2.-
  Function: Nonribosomal peptide synthetase; part of the gene cluster that mediates the biosynthesis of the dimeric diketopiperazine alkaloid ditryptophenaline (PubMed:24677498). The nonribosomal peptide synthase dtpA accepts L-tryptophan and L-phenylalanine as its substrates and forms the phenylalanyl-tryptophanyl cyclic dipeptide product cyclophenylalanyltryptophenyl (PubMed:24677498). The N-methyltransferase dtpB is responsible for the N-methylation of cyclophenylalanyltryptophenyl to yield cyclo-N-methylphenylalanyltryptophenyl (PubMed:24677498). The cytochrome P450 monooxygenase is responsible not only for pyrroloindole ring formation but also for concurrent dimerization of N-methylphenylalanyltryptophanyl diketopiperazine monomers into a homodimeric product (PubMed:24677498).
  Evidence for the pathway: experimental (PMID:24677498)
Member: N-methyltransferase dtpB, gene dtpB, UniProt B8NR70, EC 2.1.1.-
  Function: N-methyltransferase; part of the gene cluster that mediates the biosynthesis of the dimeric diketopiperazine alkaloid ditryptophenaline (PubMed:24677498). The nonribosomal peptide synthase dtpA accepts L-tryptophan and L-phenylalanine as its substrates and forms the phenylalanyl-tryptophanyl cyclic dipeptide product cyclophenylalanyltryptophenyl (PubMed:24677498). The N-methyltransferase dtpB is responsible for the N-methylation of cyclophenylalanyltryptophenyl to yield cyclo-N-methylphenylalanyltryptophenyl (PubMed:24677498). The cytochrome P450 monooxygenase is responsible not only for pyrroloindole ring formation but also for concurrent dimerization of N-methylphenylalanyltryptophanyl diketopiperazine monomers into a homodimeric product (PubMed:24677498).
  Evidence for the pathway: experimental (PMID:24677498)
Member: Cytochrome P450 monooxygenase dtpC, gene dtpC, UniProt B8NR71, EC 1.-.-.-
  Cofactors: heme
  Location: Membrane; Single-pass membrane protein
  Function: Cytochrome P450 monooxygenase; part of the gene cluster that mediates the biosynthesis of the dimeric diketopiperazine alkaloid ditryptophenaline (PubMed:24677498). The nonribosomal peptide synthase dtpA accepts L-tryptophan and L-phenylalanine as its substrates and forms the phenylalanyl-tryptophanyl cyclic dipeptide product cyclophenylalanyltryptophenyl (PubMed:24677498). The N-methyltransferase dtpB is responsible for the N-methylation of cyclophenylalanyltryptophenyl to yield cyclo-N-methylphenylalanyltryptophenyl (PubMed:24677498). The cytochrome P450 monooxygenase is responsible not only for pyrroloindole ring formation but also for concurrent dimerization of N-methylphenylalanyltryptophanyl diketopiperazine monomers into a homodimeric product (PubMed:24677498).
  Evidence for the pathway: experimental (PMID:24677498)

Pathway: Alkaloid biosynthesis in Aspergillus flavus (strain ATCC 200026 / FGSC A1120 / IAM 13836 / NRRL 3357 / JCM 12722 / SRRC 167).
